Analysis of HIF-1 signaling pathway
A Network Pharmacological Approach to Investigate the Mechanism of Action of Active Ingredients of Epimedii Herba and Their Potential Targets in Treatment of Alzheimer’s Disease. Yajuan Li, et al. Med Sci Monit. 2020;26:e926295-1-e926295-14. PMC7528617, F6

The analysis of HIF-1 signaling pathway. Red color represents targets of Epimedii Herba of enrichment in the HIF-1 pathway.

Text mining of the figure suggests these Homo sapiens genes: STAT3, VHL, CUL2, EPO, EIF4E, TERC, CA1, PDK1, GAPDH, ENO1
Text mining of the figure suggests these Mus musculus genes: lgr, Stat3, Hif1a, Vhl, Cul2, Epo, Eif4e, Terc, Pdk1, Hk, Gapdh, Eno1, Bel
